Kinetic measurements of one enzymatic reaction
Bacillus subtilis: carbamoyl-phosphate synthase (glutamine-hydrolysing) (EC 6.3.5.5).
  forward direction; pH 7.6, 37 °C; concentration(L-Glutamine) 0 to 0.01 M, Km(Hydrogencarbonate) 0.00291 ± 0.00046 M, concentration(ATP) 0.024 M, concentration(K+) 0.05 M, Km(L-Glutamine) 0.0006 ± 6.4e-05 M, concentration(Mg2+) 0.036 M, concentration(Hydrogencarbonate) 0 to 0.01 M
Bacillus subtilis: carbamoyl-phosphate synthase (glutamine-hydrolysing) (EC 6.3.5.5), pyrAB (P25994), pyrAA (P25993). Source: Characterization of pyrimidine-repressible and arginine-repressible carbamyl phosphate synthetases from Bacillus subtilis (PMID 216664).
  forward direction; activated by Mg2+, K+; pH 7.6, 37 °C; concentration(L-Glutamine) 0 to 0.01 M, Km(L-Glutamine) 0.00035 ± 1.6e-05 M, concentration(Hydrogencarbonate) 0 to 0.01 M, concentration(K+) 0.05 M, concentration(Mg2+) 0.036 M, concentration(ATP) 0.024 M, Km(Hydrogencarbonate) 0.00363 ± 4.6e-05 M
  forward direction; activated by K+, Mg2+, GTP, 5-Phospho-alpha-D-ribose 1-diphosphate; rate law Activation; pH 7.6, 37 °C; concentration(ATP) 0.006 M, concentration(K+) 0.05 M, concentration(L-Glutamine) 0.01 M, Activation constant(5-Phospho-alpha-D-ribose 1-diphosphate) 0.0014 M, concentration(Mg2+) 0.012 M, Activation constant(GTP) 0.0008 M, concentration(Hydrogencarbonate) 0.01 M
  forward direction; activated by Mg2+, K+
Escherichia coli: carbamoyl-phosphate synthase (glutamine-hydrolysing) (EC 6.3.5.5).
  forward direction; pH 7.6, 25 °C; Km(ATP) 0.000201 ± 2.4e-05 M, kcat 5.6 ± 0.08333 s^-1
  forward direction; pH 7.6, 25 °C; Km(ATP) 2.4e-05 ± 2e-06 M, kcat 0.2167 ± 0.01667 s^-1
  forward direction; pH 7.6, 25 °C; Km(ATP) 1.6e-05 ± 2e-06 M, kcat 0.3 ± 0.01667 s^-1
  forward direction; pH 7.6, 25 °C; kcat 0.3 ± 0.01667 s^-1, Km(ATP) 1.1e-05 ± 2e-06 M
Escherichia coli: carbamoyl-phosphate synthase (glutamine-hydrolysing) (EC 6.3.5.5), carA (P0A6F1), carB (P00968), carB (P00968). Source: Nucleotide recognition in the ATP-grasp protein carbamoyl phosphate synthetase (PMID 14718657).
  forward direction; rate law Michaelis-Menten; recombinant; pH 7.6, 25 °C; kcat/Km(L-Glutamine) 1.375e+05 M^-1 s^-1, kcat 4.04 ± 0.1 s^-1, concentration(L-Glutamine) 0.01 M, concentration(Hydrogencarbonate) 0.04 M, concentration(unknown compound) 0.01 to 0.1 mg/ml, Km(L-Glutamine) 2.9e-05 ± 2e-06 M
  forward direction
  reverse direction
Escherichia coli: carbamoyl-phosphate synthase (glutamine-hydrolysing) (EC 6.3.5.5), carA (P0A6F1), carB (P00968), carB (P00968). Source: Perforation of the tunnel wall in carbamoyl phosphate synthetase derails the passage of ammonia between sequential active sites (PMID 15122899).
  forward direction
  values for wildtype, pH 7.6, 22.0 °C: Km(L-Glutamine) 0.00014 M, Km(L-Glutamine) 0.0001 M, Km(Carbamoyl phosphate) 0.00011 M, kcat(L-Glutamine) 2 s^-1, kcat(L-Glutamine) 3.8 s^-1, kcat(Carbamoyl phosphate) 1.4 s^-1
  values for mutant alphaD362A, pH 7.6, 22.0 °C: Km(L-Glutamine) 9.2e-05 M, Km(L-Glutamine) 6.6e-05 M, Km(L-Glutamine) 0.00019 M, kcat(L-Glutamine) 2.1 s^-1, kcat(L-Glutamine) 4.7 s^-1, kcat(L-Glutamine) 2.4 s^-1
  values for mutant betaR265A, pH 7.6, 22.0 °C: Km(L-Glutamine) 0.00036 M, Km(L-Glutamine) 0.0076 M, Km(L-Glutamine) 0.0064 M, kcat(L-Glutamine) 3.7 s^-1, kcat(L-Glutamine) 1.1 s^-1, kcat(L-Glutamine) 2.8 s^-1
  values for mutant alphaD362A/betaR265A, pH 7.6, 22.0 °C: Km(L-Glutamine) 0.00038 M, Km(L-Glutamine) 0.0055 M, Km(L-Glutamine) 0.0078 M, kcat(L-Glutamine) 3.2 s^-1, kcat(L-Glutamine) 2.3 s^-1, kcat(L-Glutamine) 1.2 s^-1
  values for mutant betaQ262A/betaR265A, pH 7.6, 22.0 °C: Km(L-Glutamine) 0.0064 M, Km(L-Glutamine) 0.0041 M, Km(L-Glutamine) 0.0047 M, kcat(L-Glutamine) 2.6 s^-1, kcat(L-Glutamine) 2.9 s^-1, kcat(L-Glutamine) 1 s^-1
  values for mutant betaQ262A/betaR265A/betaN266A, pH 7.6, 22.0 °C: Km(L-Glutamine) 0.0055 M, Km(L-Glutamine) 0.0019 M, Km(L-Glutamine) 0.0149 M, kcat(L-Glutamine) 1.7 s^-1, kcat(L-Glutamine) 1.9 s^-1, kcat(L-Glutamine) 0.88 s^-1
  values for mutant alphaP360A/alphaH361A, pH 7.6, 22.0 °C: Km(L-Glutamine) 0.00039 M, Km(L-Glutamine) 0.0004 M, Km(L-Glutamine) 0.00036 M, kcat(L-Glutamine) 3.4 s^-1, kcat(L-Glutamine) 6 s^-1, kcat(L-Glutamine) 2.3 s^-1
  values for mutant alphaP360A/alphaH361A/betaR265A, pH 7.6, 22.0 °C: kcat(L-Glutamine) 1.4 s^-1, kcat(L-Glutamine) 0.74 s^-1, kcat(L-Glutamine) 0.005 s^-1
Escherichia coli: carbamoyl-phosphate synthase (glutamine-hydrolysing) (EC 6.3.5.5), carA (P0A6F1), carB (P00968), carA (P0A6F1). Source: Nucleotide recognition in the ATP-grasp protein carbamoyl phosphate synthetase (PMID 14718657).
  forward direction
  reverse direction; rate law Michaelis-Menten; recombinant; pH 7.6, 25 °C; concentration(Carbamoyl phosphate) 0.01 M, kcat/Km(Carbamoyl phosphate) 6.53e+04 M^-1 s^-1, concentration(unknown compound) 0.01 to 0.1 mg/ml, kcat 0.36 ± 0.01 s^-1, Km(Carbamoyl phosphate) 6e-06 ± 1e-06 M
  reverse direction
Escherichia coli: carbamoyl-phosphate synthase (glutamine-hydrolysing) (EC 6.3.5.5), carA (P0A6F1), carB (P00968), carA (P0A6F1). Source: Perforation of the tunnel wall in carbamoyl phosphate synthetase derails the passage of ammonia between sequential active sites (PMID 15122899).
  forward direction; rate law Michaelis-Menten; pH 7.6, 22 °C; Km(L-Glutamine) 0.00014 ± 1e-05 M, concentration(ATP) 0.005 M, concentration(Hydrogencarbonate) 0.04 M, kcat 2 ± 0.1 s^-1
  forward direction; pH 7.6, 22 °C; Km(L-Glutamine) 0.0001 ± 1e-05 M, concentration(ATP) 0.005 M, concentration(Hydrogencarbonate) 0.04 M, kcat 3.8 ± 0.1 s^-1
  forward direction; rate law Michaelis-Menten; pH 7.6, 22 °C; concentration(ATP) 0.005 M, kcat 1.4 ± 0.1 s^-1, concentration(Hydrogencarbonate) 0.04 M, Km(Carbamoyl phosphate) 0.00011 ± 1e-05 M
  forward direction
Geobacillus stearothermophilus: carbamoyl-phosphate synthase (glutamine-hydrolysing) (EC 6.3.5.5).
  forward direction; rate law Michaelis-Menten; pH 8, 60 °C; concentration(ATP) 0.012 M, concentration(L-Glutamine) 0 to 0.01 M, concentration(Hydrogencarbonate) 0.01 M, concentration(Mg2+) 0.004 M, Km(L-Glutamine) 0.0006 M
  forward direction; rate law Allosteric activation; pH 8, 60 °C; concentration(Mg2+) 0.009 M, concentration(L-Glutamine) 0.01 M, concentration(5-Phospho-alpha-D-ribose 1-diphosphate) 0 to 0.001 M, Activation constant(5-Phospho-alpha-D-ribose 1-diphosphate) 0.000105 M, concentration(Hydrogencarbonate) 0.01 M, concentration(ATP) 0.005 M
  forward direction; rate law Hill Cooperativity; pH 8, 60 °C; concentration(Mg2+) 0.004 M, concentration(ATP) 0 to 0.012 M, S_half(ATP) 0.0007 M, Hill coefficient(ATP) 1.5, concentration(Hydrogencarbonate) 0.01 M, concentration(L-Glutamine) 0.01 M
Geobacillus stearothermophilus: carbamoyl-phosphate synthase (glutamine-hydrolysing) (EC 6.3.5.5). Source: Cloning and characterization of the arginine-specific carbamoyl-phosphate synthetase from Bacillus stearothermophilus (PMID 9370352).
  forward direction; cofactor Mg2+; rate law Michaelis-Menten; pH 8, 60 °C; concentration(Hydrogencarbonate) 0.01 M, concentration(L-Glutamine) 0 to 0.01 M, Km(L-Glutamine) 0.00018 M, concentration(ATP) 0.012 M, concentration(Mg2+) 0.016 M
  forward direction; cofactor Mg2+; rate law Hill Cooperativity; pH 8, 60 °C; Hill coefficient(ATP) 2.1, concentration(L-Glutamine) 0.01 M, concentration(Mg2+) 0.004 M, concentration(Hydrogencarbonate) 0.01 M, concentration(ATP) 0 to 0.012 M, S_half(ATP) 0.005 M
Mesocricetus auratus: carbamoyl-phosphate synthase (glutamine-hydrolysing) (EC 6.3.5.5), CAD (P08955). Source: Catalytic synergy in the multifunctional protein that initiates pyrimidine biosynthesis in Syrian hamster cells (PMID 6108322).
  forward direction; tissue BHK-165-23 cell; rate law Hill Cooperativity; pH 7.7, 37 °C; Hill coefficient(ATP) 1.5, concentration(Hydrogencarbonate) 0.0127 M, concentration(unknown compound) 0.001 to 0.002 mg/ml, concentration(L-Glutamine) 0.0033 M, concentration(ATP) 0 to 0.01 M, Vmax 3.233e-06 ± 1e-07 mol s^-1 g^-1, Hill constant(ATP) 0.00214 ± 0.00016 M
  forward direction; tissue BHK-165-23 cell; inhibited by UTP; rate law Hill Cooperativity; pH 7.7, 37 °C; concentration(UTP) 0.002 M, concentration(L-Glutamine) 0.0033 M, concentration(ATP) 0 to 0.01 M, Hill constant(ATP) 0.00602 ± 0.00053 M, Hill coefficient(ATP) 1.5, concentration(Hydrogencarbonate) 0.0127 M, Vmax 3.4e-06 ± 1e-07 mol s^-1 g^-1, concentration(unknown compound) 0.001 to 0.002 mg/ml
Mus musculus: carbamoyl-phosphate synthase (ammonia) (EC 6.3.4.16), Cps1 (Q8C196). Source: Two carbamyl phosphate synthetases of mammals: specific roles in control of pyrimidine and urea biosynthesis (PMID 4347313).
  forward direction; tissue spleen; activated by Mg2+; Km(Hydrogencarbonate) 0.0095 M, concentration(Mg2+) 0.005 M, Km(L-Glutamine) 1.3e-05 M, Km(ATP) 0.005 M
  forward direction; tissue spleen; activated by Mg2+, 5-Phospho-alpha-D-ribose 1-diphosphate; rate law Hyperbolic activation; concentration(5-Phospho-alpha-D-ribose 1-diphosphate) 5e-05 M, concentration(Mg2+) 0.005 M, Km(ATP) 0.0007 M

Reaction: 2 ATP + H2O + L-Glutamine + Hydrogencarbonate <-> 2 ADP + Phosphate + L-Glutamate + Carbamoyl phosphate (SABIO-RK)